Mouse-Fasn-downstream effects
Organism: Mus musculus
Type: Gene Ontology causal activity model
Gene products: Dhrs7b, Fasn

Steps, upstream to downstream:
1. fatty acid synthase activity, enabled by Fasn [author statement supported by traceable reference: PMID 25565205]
   part of: ether lipid biosynthetic process (part of neutrophil differentiation; occurs in neutrophil) [PMID 25565205]; neutrophil differentiation [PMID 25565205]

2. fatty acid synthase activity, enabled by Fasn [author statement supported by traceable reference: PMID 25565205]
   is causally upstream of or within establishment of endothelial intestinal barrier [mutant phenotype: PMID 25565205]; step 3 (cell development) [mutant phenotype: PMID 25565205]

3. cell development
   occurs in: intestine [PMID 25565205]
   part of: establishment of endothelial intestinal barrier [PMID 25565205]
   results in development of: goblet cell [PMID 25565205]

4. fatty acid synthase activity, enabled by Fasn [author statement supported by traceable reference: PMID 25565205]
   part of: ether lipid biosynthetic process (part of monocyte differentiation (occurs in bone marrow); occurs in monocyte) [PMID 25565205]; monocyte differentiation (occurs in bone marrow) [PMID 25565205]

5. acylglycerone-phosphate reductase (NADP+) activity, enabled by Dhrs7b [author statement supported by traceable reference: PMID 25565205]
   part of: ether lipid biosynthetic process (part of neutrophil differentiation; occurs in neutrophil) [PMID 25565205]; neutrophil differentiation [PMID 25565205]

6. fatty acid synthase activity, enabled by Fasn [author statement supported by traceable reference: PMID 25565205]
   is causally upstream of or within step 7 (tissue development) [mutant phenotype: PMID 25565205]

7. tissue development
   output: white adipose tissue [PMID 25565205]

8. neutrophil differentiation
   occurs in: bone marrow [PMID 25565205]
   is causally upstream of inflammatory response [mutant phenotype: PMID 25565205]